Propionyl-CoA carboxylase

Organism: Homo sapiens
Cofactors: Biotin

Subunits
Propionyl-CoA carboxylase alpha chain, mitochondrial (PCCA, UniProt P05165), EC 6.4.1.3
Propionyl-CoA carboxylase beta chain, mitochondrial (PCCB, UniProt P05166), EC 6.4.1.3

Reactions catalysed
Propionyl-CoA + Hydrogen carbonate + Adenosine triphosphate => S-Methylmalonyl-CoA + Adenosine diphosphate + Hydrogen